Antihemophilic Factor Human Action Pathway (PW128446)

Organism: Homo sapiens
Category: Drug Action

Description:
Antihemophilic factor human, also known as Hemofil, Koate, and Wilate is used as factor VIII replacement therapy to treat hemophilia A. It is a non-recombinant concentrate of the endogenous coagulation factor VIII, produced by reducing von Willebrand Factor antigen and purified by affinity chromatography. Hemophilia A is caused by mutations in the coagulation factor VIII gene that leads to functional deficiency and or complete loss of the coagulation factor. These mutations lead to bleeding and being able to bruise easily, exogenous replacement of coagulation factor VIII in order to counteract the deficiencies. Administered intravenously the antihemophilic factor human replaces the abnormal coagulation factor VIII, acting as a cofactor to activate coagulation factor IX and X.

Proteins:
Coagulation factor VII (F7, P08709); Tissue factor (F3, P13726); Coagulation factor IX (F9, P00740); Prothrombin (F2, P00734); Coagulation factor VIII (F8, P00451); Coagulation factor V (F5, P12259); Coagulation factor X (F10, P00742); Plasminogen (PLG, P00747)

Compounds and other labels in the diagram:
Calcium

References:
PMID 27207420, PMID 28335525, PMID 27390359